diazoxon
Dugesia japonica, Comparative Toxicogenomics Database, MeSH C000912

Effects on cell and tissue processes:
- diazoxon results in decreased acetylcholinesterase activity (PMID 27990564)
- pralidoxime inhibits the reaction [diazoxon results in decreased acetylcholinesterase activity] (PMID 27990564)
- RS194B inhibits the reaction [diazoxon results in decreased acetylcholinesterase activity] (PMID 27990564)
- Sodium Fluoride inhibits the reaction [diazoxon results in decreased acetylcholinesterase activity] (PMID 27990564)
- diazoxon results in decreased cholinesterase activity, in Body Regions (PMID 36173421)
